MNXR130154: streptopain

Reaction: 2-Aminobenzoyl-AIK (MNXM162797) + LG-3-nitrotyrosine (MNXM164886) = 2-Aminobenzoyl-AIKLG-3-nitrotyrosine (MNXM165691) + H2O (WATER)
Not balanced or not checked.
EC numbers: 3.4.22.10 (streptopain)

The same reaction in each source database:
- SABIO-RK 10917: H2O + 2-Aminobenzoyl-AIKLG-3-nitrotyrosine = 2-Aminobenzoyl-AIK + LG-3-nitrotyrosine
